Source: MiMeDB, the Microbial Metabolites Database

Reactions (main precursor => main product):
Uridine diphosphate-N-acetylglucosamine => Uridine 5'-diphosphate; enzyme: UDP-N-acetylglucosamine transferase subunit ALG14; found in 1 microbe; source PathBank
Uridine diphosphate-N-acetylglucosamine => N,N'-diacetylchitobiosyldiphosphodolichol; enzyme: UDP-N-acetylglucosamine transferase subunit alg13; found in 11 microbes, among them Schizosaccharomyces pombe, Cryptococcus neoformans, Saccharomyces cerevisiae, Aspergillus fumigatus, Candida albicans, Debaryomyces hansenii, Yarrowia lipolytica, Kluyveromyces lactis, Candida glabrata, Eremothecium gossypii; source RHEA

Reaction type: Transfer of UDP-N-acetylglucosamine